GSK5182
Homo sapiens, Comparative Toxicogenomics Database, MeSH C583041

Interactions in context:
- GSK5182 inhibits the reaction [arachidonyl-2-chloroethylamide results in increased expression of DAGLA mRNA] (PMID 31912162)
- GSK5182 inhibits the reaction [arachidonyl-2-chloroethylamide results in increased expression of DAGLB mRNA] (PMID 31912162)
- GSK5182 inhibits the reaction [arachidonyl-2-chloroethylamide results in increased expression of FGF21 mRNA] (PMID 27455076)
- GSK5182 inhibits the reaction [IL6 protein results in increased expression of TGFB2 mRNA] (PMID 34191077)
- GSK5182 inhibits the reaction [IL6 protein results in increased secretion of TGFB2 protein] (PMID 34191077)
